Regulator: homocysteine
Type: small molecule
Organism: Homo sapiens
Identifier: CHEBI:17230

Targets:
- homocysteine (small molecule) up-regulates the quantity of methionine (small molecule) as its precursor. PMID 10520212